NUP100 (SGD:S000001551)
GO-CAM causal activity model. Organism: Saccharomyces cerevisiae S288C.

Annotated activities:
- NUP100 acts in mRNA export from nucleus in response to heat stress [mutant phenotype: PMID 18258809]
- NUP100 acts in mRNA export from nucleus [physical interaction: PMID 11104765]
- NUP100 acts in positive regulation of DNA-templated transcription [genetic interaction: PMID 15817685]
- NUP100 acts in protein localization to nuclear inner membrane [genetic interaction: PMID 21659568]
- NUP100 acts in protein import into nucleus [genetic interaction: PMID 20647373]
- NUP100 acts in post-transcriptional tethering of RNA polymerase II gene DNA at nuclear periphery [mutant phenotype: PMID 20932479]
- NUP100 acts in NLS-bearing protein import into nucleus [genetic interaction: PMID 15039779]
- NUP100 has structural constituent of nuclear pore [physical interaction: PMID 17418788]
Other statements:
- NUP100 (part of nuclear pore central transport channel) [direct assay: PMID 18046406]
- NUP100 (part of nuclear pore) [direct assay: PMID 10684247]